Protein: DBNL (drebrin like)
Organism: Homo sapiens
Source: PhosphoSitePlus regulatory sites
Protein type: Actin-binding; Motility/polarity/chemotaxis
UniProt: Q9UJU6

Modified sites with a known effect (2):
- S269 phosphorylation: KQKERAMsTTSISSP | function: molecular association, regulation; phosphorylation | process: signaling pathway regulation | protein binding: 14-3-3 beta (induced); 14-3-3 theta (induced); HPK1 (induced); DBNL (disrupted) | note: Inhibits isoproterenol-induced P38 phosphorylation; inhibits the MAP4K1/JNK/GPX4 cell death pathway;  p38/MAPK pathway; mutation of this site prevents 14-3-3 binding (pan-14-3-3 antibody); Inhibits phase seperation and self association | PMID 21725060; 36639542; 38328928
- T291 phosphorylation: PFLQKQLtQPETHFG | function: molecular association, regulation; phosphorylation | process: signaling pathway regulation | protein binding: 14-3-3 beta (induced); 14-3-3 theta (induced); HPK1 (induced); DBNL (disrupted) | note: Inhibits isoproterenol-induced P38 phosphorylation; inhibits the MAP4K1/JNK/GPX4 cell death pathway;  p38/MAPK pathway; mutation of this site prevents 14-3-3 binding (pan-14-3-3 antibody); Inhibits phase seperation and self association | PMID 21725060; 36639542; 38328928
